NFIL3 Facilitates Neutrophil Autophagy, Neutrophil Extracellular Trap Formation and Inflammation During Gout via REDD1-Dependent mTOR Inactivation
NFIL3 Facilitates Neutrophil Autophagy, Neutrophil Extracellular Trap Formation and Inflammation During Gout via REDD1-Dependent mTOR Inactivation. Honghu Tang, et al. Front Med (Lausanne). 2021;8:692781. PMC8514722, F7

Schematic diagram of the mechanism by which NFIL3 affects gout. NFIL3 promotes the transcription of REDD1 and inhibits the mTOR pathway, thus activating the autophagy of neutrophils and inducing the formation of NETs, eventually aggravating the inflammatory response of gout.

Text mining of the figure suggests these Homo sapiens genes: NFIL3, 100187907, MTOR, IL1B
Text mining of the figure suggests these Mus musculus genes: Nfil3, Msu, Mtor
